ism1 (ZFIN:ZDB-GENE-050523-3)
GO-CAM causal activity model. Organism: Danio rerio.

Annotated activities:
- ism1 acts causally upstream of or within erythrocyte differentiation [PMID 29758043]
- ism1 acts causally upstream of or within embryonic hemopoiesis [PMID 29758043]
- ism1 acts causally upstream of or within hematopoietic stem cell proliferation [PMID 29758043]
- ism1 acts causally upstream of or within angiogenesis [PMID 19874420]